Phospholipid metabolism in Beijerinckia indica subsp. indica (strain ATCC 9039 / DSM 1715 / NCIMB 8712)

Class: Lipid metabolism

Member: Phosphate acyltransferase, gene plsX (Bind_3380), UniProt B2IEJ5, EC 2.3.1.274
  a fatty acyl-[ACP] + phosphate = an acyl phosphate + holo-[ACP] [RHEA:42292]
  Location: Cytoplasm
  Function: Catalyzes the reversible formation of acyl-phosphate (acyl-PO(4)) from acyl-[acyl-carrier-protein] (acyl-ACP). This enzyme utilizes acyl-ACP as fatty acyl donor, but not acyl-CoA.
  Evidence for the pathway: by sequence model
